GDP-alpha-D-mannose biosynthesis in Aspergillus nidulans (strain FGSC A4 / ATCC 38163 / CBS 112.46 / NRRL 194 / M139) (Emericella nidulans)

Class: Nucleotide-sugar biosynthesis

Sub-pathway: alpha-D-mannose 1-phosphate from D-fructose 6-phosphate
Step 1 of 2: Mannose-6-phosphate isomerase, gene manA, UniProt P29951, EC 5.3.1.8
  D-mannose 6-phosphate = D-fructose 6-phosphate [RHEA:12356]
  Cofactors: Zn(2+)
  Location: Cytoplasm

Sub-pathway: GDP-alpha-D-mannose from alpha-D-mannose 1-phosphate (GTP route)
Step 1 of 1: Mannose-1-phosphate guanyltransferase, gene mpg1, UniProt Q5B1J4, EC 2.7.7.13
  alpha-D-mannose 1-phosphate + GTP + H(+) = GDP-alpha-D-mannose + diphosphate [RHEA:15229]
  Location: Cytoplasm
  Function: Involved in cell wall synthesis where it is required for glycosylation. Involved in cell cycle progression through cell-size checkpoint (By similarity).
